acanthoic acid
Mus musculus, Comparative Toxicogenomics Database, MeSH C099958

Acanthoic acid results in increased expression of protein:
- Nr1h3 (PMID 24802811)

Interactions in context:
- acanthoic acid inhibits the reaction [Dietary Fats results in increased expression of ACLY mRNA] (PMID 31421115)
- acanthoic acid inhibits the reaction [Palmitic Acid results in increased expression of ACLY mRNA] (PMID 31421115)
- acanthoic acid inhibits the reaction [Carbon Tetrachloride results in increased expression of ACTA2 protein] (PMID 24802811)
- acanthoic acid inhibits the reaction [Dietary Fats results in increased expression of ACTA2 mRNA] (PMID 31421115)
- acanthoic acid inhibits the reaction [Dietary Fats results in increased expression of ACTA2 protein] (PMID 31421115)
- acanthoic acid inhibits the reaction [Ethanol results in increased expression of ACTA2 mRNA] (PMID 28964808)
- acanthoic acid inhibits the reaction [Ethanol results in increased expression of ACTA2 protein] (PMID 28964808)
- acanthoic acid inhibits the reaction [Ethanol results in increased expression of ADGRE1 protein] (PMID 28964808)
- acanthoic acid inhibits the reaction [Ethanol results in increased expression of CASP1 mRNA] (PMID 28964808)
- acanthoic acid inhibits the reaction [Dietary Fats results in increased expression of COL1A1 mRNA] (PMID 31421115)
- acanthoic acid inhibits the reaction [Ethanol results in increased expression of COL1A1 mRNA] (PMID 28964808)
- acanthoic acid inhibits the reaction [Ethanol results in increased expression of COL1A1 protein] (PMID 28964808)
- acanthoic acid inhibits the reaction [Dietary Fats results in increased expression of FASN mRNA] (PMID 31421115)
- acanthoic acid inhibits the reaction [Ethanol results in increased expression of FASN mRNA] (PMID 28964808)
- acanthoic acid inhibits the reaction [Ethanol results in increased expression of FASN protein] (PMID 28964808)
- acanthoic acid inhibits the reaction [Palmitic Acid results in increased expression of FASN mRNA] (PMID 31421115)
- acanthoic acid inhibits the reaction [Ethanol results in increased expression of IL18 mRNA] (PMID 28964808)
- acanthoic acid inhibits the reaction [Ethanol results in increased expression of IL1B mRNA] (PMID 28964808)
- acanthoic acid inhibits the reaction [Ethanol results in increased expression of IL6 mRNA] (PMID 28964808)
- acanthoic acid inhibits the reaction [Ethanol results in increased expression of IRAK1 protein] (PMID 28964808)
- acanthoic acid inhibits the reaction [Ethanol results in increased expression of IRAK4 protein] (PMID 28964808)
- acanthoic acid inhibits the reaction [Carbon Tetrachloride results in increased expression of MMP13 protein] (PMID 24802811)
- acanthoic acid inhibits the reaction [Carbon Tetrachloride results in decreased expression of NFKBIA protein] (PMID 24802811)
- acanthoic acid inhibits the reaction [Carbon Tetrachloride results in decreased expression of NR1H2 protein] (PMID 24802811)
- acanthoic acid inhibits the reaction [Dietary Fats results in decreased expression of NR1H2 mRNA] (PMID 31421115)
- acanthoic acid inhibits the reaction [Dietary Fats results in decreased expression of NR1H2 protein] (PMID 31421115)
- acanthoic acid inhibits the reaction [Palmitic Acid results in decreased expression of NR1H2 mRNA] (PMID 31421115)
- acanthoic acid inhibits the reaction [Palmitic Acid results in decreased expression of NR1H2 protein] (PMID 31421115)
- acanthoic acid inhibits the reaction [Dietary Fats results in decreased expression of NR1H3 mRNA] (PMID 31421115)
- acanthoic acid inhibits the reaction [Dietary Fats results in decreased expression of NR1H3 protein] (PMID 31421115)
- acanthoic acid inhibits the reaction [Palmitic Acid results in decreased expression of NR1H3 mRNA] (PMID 31421115)
- acanthoic acid inhibits the reaction [Palmitic Acid results in decreased expression of NR1H3 protein] (PMID 31421115)
- acanthoic acid inhibits the reaction [Dietary Fats results in decreased expression of NR1H4 mRNA] (PMID 31421115)
- acanthoic acid inhibits the reaction [Dietary Fats results in decreased expression of NR1H4 protein] (PMID 31421115)
- acanthoic acid inhibits the reaction [Palmitic Acid results in decreased expression of NR1H4 mRNA] (PMID 31421115)
- acanthoic acid inhibits the reaction [Palmitic Acid results in decreased expression of NR1H4 protein] (PMID 31421115)
- acanthoic acid inhibits the reaction [Dietary Fats results in decreased expression of PPARA protein] (PMID 31421115)
- acanthoic acid inhibits the reaction [Ethanol results in decreased expression of PPARA protein] (PMID 28964808)
- acanthoic acid inhibits the reaction [Dietary Fats results in increased expression of PPARG protein] (PMID 31421115)
- acanthoic acid inhibits the reaction [Ethanol results in increased expression of PPARG protein] (PMID 28964808)
- acanthoic acid inhibits the reaction [Dietary Fats results in increased expression of SCD1 mRNA] (PMID 31421115)
- acanthoic acid inhibits the reaction [Palmitic Acid results in increased expression of SCD1 mRNA] (PMID 31421115)
- acanthoic acid inhibits the reaction [Dietary Fats results in decreased expression of SIRT1 protein] (PMID 31421115)
- acanthoic acid inhibits the reaction [Ethanol results in decreased expression of SIRT1 protein] (PMID 28964808)
- acanthoic acid inhibits the reaction [Dietary Fats results in increased expression of SREBF1 mRNA] (PMID 31421115)
- acanthoic acid inhibits the reaction [Dietary Fats results in increased expression of SREBF1 protein] (PMID 31421115)
- acanthoic acid inhibits the reaction [Ethanol results in increased expression of SREBF1 mRNA] (PMID 28964808)
- acanthoic acid inhibits the reaction [Ethanol results in increased expression of SREBF1 protein] (PMID 28964808)
- acanthoic acid inhibits the reaction [Palmitic Acid results in increased expression of SREBF1 mRNA] (PMID 31421115)
- acanthoic acid inhibits the reaction [Palmitic Acid results in increased expression of SREBF1 protein] (PMID 31421115)
- acanthoic acid inhibits the reaction [Dietary Fats results in increased phosphorylation of STK11 protein] (PMID 31421115)
- acanthoic acid inhibits the reaction [Ethanol results in decreased phosphorylation of STK11 protein] (PMID 28964808)
- acanthoic acid inhibits the reaction [Carbon Tetrachloride results in increased expression of TIMP1 protein] (PMID 24802811)
- acanthoic acid inhibits the reaction [Dietary Fats results in increased expression of TIMP1 mRNA] (PMID 31421115)
- acanthoic acid inhibits the reaction [Ethanol results in increased expression of TIMP1 mRNA] (PMID 28964808)
- acanthoic acid inhibits the reaction [Ethanol results in increased expression of TIMP1 protein] (PMID 28964808)
- acanthoic acid inhibits the reaction [Carbon Tetrachloride results in increased expression of TNF protein] (PMID 24802811)

Effects on cell and tissue processes:
- acanthoic acid inhibits the reaction [Ethanol results in decreased activation of protein kinase activity], in Liver (PMID 28964808)
- acanthoic acid inhibits the reaction [[Ethanol results in decreased activation of protein kinase activity] which results in decreased AMP-activated protein kinase activity], in Liver (PMID 28964808)
- acanthoic acid inhibits the reaction [[Dietary Fats results in increased negative regulation of protein serine/threonine kinase activity] which results in decreased AMP-activated protein kinase activity], in Liver (PMID 31421115)
- acanthoic acid inhibits the reaction [Ethanol results in increased lipopolysaccharide transport], in Serum (PMID 28964808)
- acanthoic acid inhibits the reaction [[Ethanol results in increased lipopolysaccharide transport] which results in increased abundance of Lipopolysaccharides], in Serum (PMID 28964808)
- acanthoic acid inhibits the reaction [Dietary Fats results in increased negative regulation of protein serine/threonine kinase activity], in Liver (PMID 31421115)
- acanthoic acid inhibits the reaction [Dietary Fats results in increased positive regulation of collagen biosynthetic process], in Liver (PMID 31421115)
- acanthoic acid inhibits the reaction [Dietary Fats results in increased positive regulation of lipid storage], in Liver (PMID 31421115)
- acanthoic acid inhibits the reaction [Dietary Fats results in decreased triglyceride homeostasis], in Liver (PMID 31421115)
- acanthoic acid inhibits the reaction [Dietary Fats results in decreased triglyceride homeostasis], in Serum (PMID 31421115)
- acanthoic acid inhibits the reaction [[Dietary Fats results in decreased triglyceride homeostasis] which results in increased abundance of Triglycerides], in Liver (PMID 31421115)
- acanthoic acid inhibits the reaction [[Dietary Fats results in decreased triglyceride homeostasis] which results in increased abundance of Triglycerides], in Serum (PMID 31421115)
- acanthoic acid inhibits the reaction [Ethanol results in decreased triglyceride homeostasis], in Serum (PMID 28964808)
- acanthoic acid inhibits the reaction [Ethanol results in decreased triglyceride homeostasis], in Liver (PMID 28964808)
- acanthoic acid inhibits the reaction [[Ethanol results in decreased triglyceride homeostasis] which results in increased abundance of Triglycerides], in Serum (PMID 28964808)
- acanthoic acid inhibits the reaction [[Ethanol results in decreased triglyceride homeostasis] which results in increased abundance of Triglycerides], in Liver (PMID 28964808)
